Possible Homo sapiens genes, matched automatically to the figure's text: CP, DAB1, VLDLR, EPHA4, SATB1, NECTIN1, TBR1, CUX2, CTNNB1, FOXG1, SRC, CRK, RAPGEF2, SATB2, CDH2, NECTIN3, ROBO1

Caption: General schematic of terminal translocation and differentiation in the CP during development. Within the CP SEP neurons (green) have high expression of Cux2 and low expression of β-catenin, whereas REP neurons (red) have high expression of β-catenin and low expression of Cux2. Satb1 positive cells express in the superficial layers of the MZ, which overlap with Tbr1 expression. Terminal translocation and therefore lamination rely on regulation by FoxG1 for the SEP neurons and radial distribution of Satb2 expressing REP neurons is regulated by Robo1. FoxG1 on deep-layer progenitors through transcription switches their progeny to upper-layer neurons through repression of Tbr1. After exiting the cell cycle, Satb2-expressing cells immediately migrate to the upper layers of the cortical plate. Satb2 expressing cells are much more reliant on the reelin/Dab1 and Ephrin-A pathways for cortical migration. Reelin binds to the RGCs by VLDLR and Apoer2 receptors (Lane-Donovan and Herz, ), which causes the adaptor protein Dab1 to become phosphorylated. Upon phosphorylation by SFKs, Dab1 recruits various downstream molecules including PI3K and Lis1. E2 is able to inhibit VLDLR/ApoER, modulates reelin's mechanisms in cortical migration. Reelin's interaction with cadherin is also essential for the termination of migration. Through regulating terminal translocation, the reelin/Dab1/Rap1/N-Cadherin signaling pathway leads to the inside-out lamination of the cortex. Nectin molecules expressed in the Cajal-Retzius cell (Nectin1) and the migrating neuron (Nectin3) are also necessary for somal translocation. The initiation of detachment is signaled by SC1, which is expressed on the surface at the top and bottom of RGCs surfaces. The anti-adhesive signal is crucial to proper cortical development, as the absence of SC1 results in failure of neurons to detach and properly position. Dab1 interacts with Cullin5 in the migrating cell to accumulate in the appropriate cortical layer. Termination of polarization upon reaching the appropriate location is met by the degradation of reelin receptors, N-cadherin and Dab1 by exocytosis and endocytosis. E2, Estradiol; IZ, intermediate zone; MAZ, multipolar cell accumulation zone; CP, cortical plate; RGC, Radial glial cell; ERα, estrogen receptor alpha; ERβ, estrogen receptor beta; BP, bipolar; MP, multipolar; SEP, slow exiting population; REP, rapidly exiting population; SFK, Src family kinases; PI3K, Phosphoinositide 3 kinase; SC1, SPARC-like1; VLDLR, very low-density lipoprotein receptor; ApoER2, apolipoprotein E receptor 2; Cux2, cut like homeobox 2; FoxG1, Forkhead Box G1; Dab1, Disabled-1; Tbr1, T-box brain 1; Lis-1, Lissencephaly-1; Crk, (p38/adaptor molecule crk); C3G, CRK SH3-binding GNRP; Rap1, Ras-like GTPase; Satb(1/2) Special At-rich sequence binding protein (1/2); Robo1, Roundabout Guidance Receptor 1; EphA4, Ephrin type-A receptor 4; NSCs, neural stem cells.
Paper: Estradiol and the Development of the Cerebral Cortex: An Unexpected Role?. Matthew C. S. Denley, et al. Front Neurosci. 2018;12:245. PMC5981095, F5
Pathway figure: General schematic of terminal translocation and differentiation in the CP during development
